RutR - Ralstonia
Ralstonia, RegPrecise 3

Biological process: Pyrimidine utilization
Effector: Uracil
Regulator family: TetR
Regulator type: Transcription factor
Regulation mode: repressor (activator)
Genomes: Cupriavidus taiwanensis (5 genes); Ralstonia eutropha JMP134 (9 genes); Ralstonia metallidurans CH34 (5 genes); Ralstonia eutropha H16 (5 genes)
Most common sites: ACCTGACCGATTGGTCAGGA, ACTTGACCATTTGGTCAGGA, ACCTGACCAACTGGTCAGGT, ACCTGACCATTTGGTCAGGA

Regulated gene orthologs, most conserved first:
- ribA2 (GTP cyclohydrolase II (EC 3.5.4.25 ) homolog): 4 of 4 genomes (RALTA_B1434, Reut_B3985, Rmet_4572, H16_B1597)
- PF07958 (Conserved hypothetical protein): 4 of 4 genomes (RALTA_B1433, Reut_B3986, Rmet_4571, H16_B1596)
- upp (Uracil phosphoribosyltransferase (EC 2.4.2.9)): 4 of 4 genomes (RALTA_B1432, Reut_B3987, Rmet_4570, H16_B1595)
- rutR (Transcriptional regulator, TetR family): 4 of 4 genomes (RALTA_B1431, Reut_B3988, Rmet_4569, H16_B1594)
- codA (Cytosine deaminase (EC 3.5.4.1)): 4 of 4 genomes (RALTA_B1430, Reut_B3993, Rmet_4568, H16_B1593)
- ppuB (Predicted ABC transporter, substrate-binding protein precursor): 1 of 4 genomes (Reut_B3989)
- ppuA (Predicted ABC transporter, ATP-binding protein): 1 of 4 genomes (Reut_B3990)
- ppuC (Predicted ABC transporter, permease protein): 1 of 4 genomes (Reut_B3991)
- ppuD (Predicted ABC transporter, inner membrane protein precursor): 1 of 4 genomes (Reut_B3992)
